Canonical TNFR to Nf-kB pathway
CYLD-Mediated Signaling and Diseases. Bryan J. Mathis, et al. Curr Drug Targets. ;16(4):284-294. PMC4418510, F1

The canonical TNFR to Nf-kB pathway.

Text mining of the figure suggests these Homo sapiens genes: RIPK1, TRAF2, TRADD, TRAF6, CYLD
